Sulfur metabolism (KEGG pathway; reactions matched in BKMS-react)

- taurine dioxygenase (EC 1.14.11.17) [Escherichia coli K-12 tauD]: taurine + 2-oxoglutarate + O2 = sulfite + aminoacetaldehyde + succinate + CO2
   note: natural substrates
   ids: KEGG R05320; MetaCyc RXN0-299; SABIO-RK 4928; BRENDA BR29133
- adenylyl-sulfate reductase (thioredoxin) (EC 1.8.4.10) [Bacillus subtilis subsp. subtilis str. 168 cysH, cysH1]; adenylyl-sulfate reductase (glutathione) (EC 1.8.4.9) [Arabidopsis thaliana APR1, APR2, APR3]; adenylyl-sulfate reductase (EC 1.8.99.2): AMP + sulfite + glutathione disulfide = adenylyl sulfate + 2 glutathione
   note: natural substrates
   ids: KEGG R05717; MetaCyc 1.8.4.9-RXN; SABIO-RK 5311; BRENDA BR29461
- trithionate hydrolase (EC 3.12.1.1): trithionate + H2O = thiosulfate + sulfate + 2 H+
   note: natural substrates
   ids: KEGG R01930; MetaCyc 3.12.1.1-RXN; BRENDA BR29495
- dissimilatory sulfite reductase (EC 1.8.99.5): Trithionate + HO- + Acceptor + 2 H2O <=> Reduced acceptor + 3 HSO3-
   note: natural substrates, generic
   ids: KEGG R00295
- dimethylpropiothetin dethiomethylase (EC 4.4.1.3): S,S-dimethyl-beta-propiothetin = dimethyl sulfide + acrylate
   note: natural substrates
   ids: KEGG R02574; MetaCyc DIMETHYLPROPIOTHETIN-DETHIOMETHYLASE-RXN; BRENDA BR3442
- methanethiol oxidase (EC 1.8.3.4) [Homo sapiens SELENBP1; Mus musculus Selenbp1]: methanethiol + O2 + H2O = formaldehyde + hydrogen sulfide + H2O2
   note: natural substrates
   ids: KEGG R01851; MetaCyc METHANETHIOL-OXIDASE-RXN; BRENDA BR37036
- assimilatory sulfite reductase (ferredoxin) (EC 1.8.7.1) [Arabidopsis thaliana SIR]: hydrogen sulfide + 3 oxidized ferredoxin + 3 H2O = sulfite + 3 reduced ferredoxin + 6 H+
   note: natural substrates
   ids: KEGG R00859; MetaCyc SULFITE-REDUCTASE-FERREDOXIN-RXN; SABIO-RK 1195; BRENDA BR40346,BS461616
- alkanesulfonate monooxygenase (EC 1.14.14.5) [Escherichia coli K-12 ssuD; Bacillus subtilis subsp. subtilis str. 168 ssuD]: an alkanesulfonate + FMNH2 + O2 = an aldehyde + FMN + sulfite + H2O
   note: natural substrates, generic
   ids: KEGG R07210; MetaCyc RXN0-280; BRENDA BR40409
- persulfide dioxygenase (EC 1.13.11.18) [Homo sapiens ETHE1; Mus musculus Ethe1; Arabidopsis thaliana GLY3]: S-sulfanylglutathione + O2 + H2O = glutathione + sulfite + 2 H+
   note: two-step reaction (see R11946+R11947); natural substrates
   ids: KEGG R08678; MetaCyc RXN-13161; SABIO-RK 15159; BRENDA BR40486
- serine O-acetyltransferase (EC 2.3.1.30) [Escherichia coli K-12 cysE; Arabidopsis thaliana SAT1, SAT2, SAT3, SAT4, SAT5; Bacillus subtilis subsp. subtilis str. 168 cysE]: acetyl-CoA + L-serine = CoA + O-acetyl-L-serine
   note: natural substrates
   ids: KEGG R00586; MetaCyc SERINE-O-ACETTRAN-RXN; SABIO-RK 986; BRENDA BR44030
- homoserine O-succinyltransferase (EC 2.3.1.46) [Escherichia coli K-12 metAS]: succinyl-CoA + L-homoserine = CoA + O-succinyl-L-homoserine
   note: natural substrates
   ids: KEGG R01777; MetaCyc HOMSUCTRAN-RXN; SABIO-RK 1870; BRENDA BR44047
- thiosulfate sulfurtransferase (EC 2.8.1.1) [Homo sapiens TST; Mus musculus Tst; Saccharomyces cerevisiae S288C RDL2; Escherichia coli K-12 glpE, pspE, ygaP, ynjE; Arabidopsis thaliana STR16, STR18, STR1, STR2]; 3-mercaptopyruvate sulfurtransferase (EC 2.8.1.2) [Homo sapiens MPST; Mus musculus Mpst; Saccharomyces cerevisiae S288C TUM1; Escherichia coli K-12 sseA; Arabidopsis thaliana STR1, STR2]; thiosulfate-thiol sulfurtransferase (EC 2.8.1.3) [Homo sapiens TSTD1]: thiosulfate + cyanide = sulfite + thiocyanate + H+
   note: natural substrates
   ids: KEGG R01931; MetaCyc THIOSULFATE-SULFURTRANSFERASE-RXN; SABIO-RK 7692; BRENDA BR48099
- thiosulfate-dithiol sulfurtransferase (EC 2.8.1.5): thiosulfate + dithioerythritol = sulfite + 4,5-cis-dihydroxy-1,2-dithiacyclohexane (i.e. oxidized dithioerythritol) + sulfide
   note: natural substrates
   ids: KEGG R05072; MetaCyc 2.8.1.5-RXN; BRENDA BR48102
- sulfur oxygenase/reductase (EC 1.13.11.55): 4 sulfur + 4 H2O + O2 = 2 hydrogen sulfide + 2 sulfite
   note: natural substrates
   ids: KEGG R07365; MetaCyc 1.13.11.55-RXN; BRENDA BR48661
- no enzyme assigned: Sulfur + Reduced acceptor <=> Hydrogen sulfide + Acceptor
   note: natural substrates, generic
   ids: KEGG R03533
-  (EC 2.5.1); cystathionine gamma-synthase (EC 2.5.1.48) [Saccharomyces cerevisiae S288C STR2, YML082W; Escherichia coli K-12 metB]; O-acetylhomoserine aminocarboxypropyltransferase (EC 2.5.1.49) [Saccharomyces cerevisiae S288C MET17, HSU1]: O-succinyl-L-homoserine + H2S = L-homocysteine + succinate
   note: natural substrates
   ids: KEGG R01288; MetaCyc RXN-9384; BRENDA BS354328
- inositol-1,4-bisphosphate 1-phosphatase (EC 3.1.3.57) [Homo sapiens BPNT1, INPP1; Mus musculus Bpnt1, Inpp1; Arabidopsis thaliana SAL1, SAL2, SAL3, SAL4]; 3'(2'),5'-bisphosphate nucleotidase (EC 3.1.3.7) [Homo sapiens BPNT1, BPNT2; Mus musculus Bpnt1, Bpnt2; Saccharomyces cerevisiae S288C MET22; Escherichia coli K-12 cysQ; Arabidopsis thaliana SAL1, SAL2, SAL3, SAL4, AHL, At4g05090; Bacillus subtilis subsp. subtilis str. 168 nrnA]; no enzyme assigned: 3'-phosphoadenosine 5'-phosphosulfate + H2O = adenosine 5'-phosphosulfate + phosphate
   note: natural substrates
   ids: KEGG R00508; MetaCyc R163-RXN; SABIO-RK 937; BRENDA BS364594
- phosphoadenylyl-sulfate reductase (thioredoxin) (EC 1.8.4.8) [Saccharomyces cerevisiae S288C MET16; Escherichia coli K-12 cysH]: adenosine 3',5'-bisphosphate + sulfite + thioredoxin disulfide = 3'-phosphoadenylyl sulfate + thioredoxin
   note: natural substrates, generic
   ids: KEGG R02021; MetaCyc 1.8.4.8-RXN; BRENDA BR15888
- sulfite dehydrogenase (cytochrome) (EC 1.8.2.1); sulfite oxidase (EC 1.8.3.1) [Homo sapiens SUOX; Mus musculus Suox; Arabidopsis thaliana SOX]: sulfite + 2 ferricytochrome c + H2O = sulfate + 2 ferrocytochrome c + 2 H+
   note: natural substrates
   ids: KEGG R00528; SABIO-RK 946; BRENDA BR36974
- thiosulfate dehydrogenase (quinone) (EC 1.8.5.2): 2 thiosulfate + 6-decylubiquinone + 2 H+ = tetrathionate + 6-decylubiquinol
   note: natural substrates
   ids: KEGG R07177; BRENDA BR48503
- dissimilatory sulfite reductase (EC 1.8.99.5): Hydrogen sulfide + Protein disulfide + 2 Acceptor + 3 H2O <=> Sulfite + Protein dithiol + 2 Reduced acceptor + 2 H+
   note: natural substrates, generic
   ids: KEGG R00861
- sulfite oxidase (EC 1.8.3.1) [Homo sapiens SUOX; Mus musculus Suox; Arabidopsis thaliana SOX]: sulfite + O2 + H2O = sulfate + H2O2
   note: natural substrates
   ids: KEGG R00533; MetaCyc SULFITE-OXIDASE-RXN; BRENDA BR36932
- adenylyl-sulfate reductase (EC 1.8.99.2): AMP + Sulfite + FAD <=> Adenylyl sulfate + FADH2
   note: natural substrates
   ids: KEGG R08553
- bis(5'-adenosyl)-triphosphatase (EC 3.6.1.29) [Homo sapiens ENPP4, FHIT; Mus musculus Enpp4, Fhit; Saccharomyces cerevisiae S288C HNT2; Arabidopsis thaliana FHIT]; adenylylsulfatase (EC 3.6.2.1) [Homo sapiens FHIT; Mus musculus Fhit; Arabidopsis thaliana FHIT, HINT1, HINT3, HINT4]: adenylyl sulfate + H2O = AMP + sulfate
   note: natural substrates
   ids: KEGG R00531; MetaCyc ADENYLYLSULFATASE-RXN; SABIO-RK 949; BRENDA BR29532
- adenylyl-sulfate kinase (EC 2.7.1.25) [Homo sapiens PAPSS1, PAPSS2; Mus musculus Papss1, Papss2; Saccharomyces cerevisiae S288C MET14; Escherichia coli K-12 cysC; Arabidopsis thaliana APK1, APK2, APK3, APK4; Bacillus subtilis subsp. subtilis str. 168 cysC, yisZ]: ATP + adenylyl sulfate = ADP + 3'-phosphoadenylyl sulfate
   note: natural substrates
   ids: KEGG R00509; MetaCyc ADENYLYLSULFKIN-RXN; SABIO-RK 237; BRENDA BR47764
- sulfate adenylyltransferase (EC 2.7.7.4) [Homo sapiens PAPSS1, PAPSS2; Mus musculus Papss1, Papss2; Saccharomyces cerevisiae S288C MET3; Escherichia coli K-12 cysD, cysN; Arabidopsis thaliana APS1, APS2, APS3, APS4; Bacillus subtilis subsp. subtilis str. 168 sat, yitA]: ATP + sulfate = diphosphate + adenylyl sulfate
   note: natural substrates
   ids: KEGG R00529; MetaCyc SULFATE-ADENYLYLTRANS-RXN; SABIO-RK 947; BRENDA BR47884
- sulfate adenylyltransferase (ADP) (EC 2.7.7.5) [Saccharomyces cerevisiae S288C APA1, APA2; Arabidopsis thaliana HINT4]: ADP + sulfate = phosphate + adenylyl sulfate
   note: natural substrates
   ids: KEGG R00530; MetaCyc SULFATE-ADENYLYLTRANSFERASE-ADP-RXN; BRENDA BR47891
- assimilatory sulfite reductase (NADPH) (EC 1.8.1.2) [Saccharomyces cerevisiae S288C MET10, MET5; Escherichia coli K-12 cysI, cysJ; Bacillus subtilis subsp. subtilis str. 168 cysI, cysJ]: hydrogen sulfide + 3 NADP+ + 3 H2O = sulfite + 3 NADPH + 3 H+
   note: natural substrates
   ids: KEGG R00858; MetaCyc SULFITE-REDUCT-RXN; BRENDA BR36931
- S-sulfo-L-cysteine synthase (O-acetyl-L-serine-dependent) (EC 2.5.1.144) [Arabidopsis thaliana CS26]; cysteine synthase (EC 2.5.1.47) [Saccharomyces cerevisiae S288C MET17, MCY1, HSU1; Escherichia coli K-12 cysK, cysM; Arabidopsis thaliana DES1, CYSC1, CYSD1, CYSD2, OASA1, OASC, OASB; Bacillus subtilis subsp. subtilis str. 168 cysK, ytkP]; O-acetylhomoserine aminocarboxypropyltransferase (EC 2.5.1.49) [Saccharomyces cerevisiae S288C MET17, HSU1]; O-phosphoserine sulfhydrylase (EC 2.5.1.65); cystathionine beta-synthase (EC 4.2.1.22) [Homo sapiens CBS; Mus musculus Cbs; Saccharomyces cerevisiae S288C CYS4]; pyrazolylalanine synthase (EC 4.2.1.50); L-3-cyanoalanine synthase (EC 4.4.1.9) [Arabidopsis thaliana CYSC1, CYSD1, CYSD2]: O-acetyl-L-serine + hydrogen sulfide = L-cysteine + acetate
   note: natural substrates
   ids: KEGG R00897; MetaCyc ACSERLY-RXN; SABIO-RK 1220,9651; BRENDA BR47463,BS370451
- cystathionine gamma-lyase (EC 4.4.1.1) [Homo sapiens CTH; Mus musculus Cth; Saccharomyces cerevisiae S288C CYS3; Arabidopsis thaliana DES1; Bacillus subtilis subsp. subtilis str. 168 mccB]; methionine gamma-lyase (EC 4.4.1.11) [Arabidopsis thaliana MGL]; homocysteine desulfhydrase (EC 4.4.1.2) [Homo sapiens CTH; Mus musculus Cth; Bacillus subtilis subsp. subtilis str. 168 mccB]: L-homocysteine + H2O = sulfide + NH3 + 2-oxobutanoate
   note: multi-step reaction (see R08633+R08637); natural substrates, multi-step reaction
   ids: KEGG R01283; MetaCyc HOMOCYSTEINE-DESULFHYDRASE-RXN; SABIO-RK 1499,7311; BRENDA BR3441,BS368485
- phosphoadenylylsulfatase (EC 3.6.2.2): 3'-phosphoadenylyl sulfate + H2O = adenosine 3',5'-bisphosphate + sulfate
   note: natural substrates
   ids: KEGG R00507; MetaCyc PHOSPHOADENYLYLSULFATASE-RXN; BRENDA BR29533
Gene names in square brackets are Swiss-Prot proteins with that EC number.